1,6-anhydro-N-acetylmuramate degradation in Jannaschia sp. (strain CCS1)

Class: Amino-sugar metabolism

Member: Anhydro-N-acetylmuramic acid kinase 1, gene anmK1 (Jann_1793), UniProt Q28RF2, EC 2.7.1.170
  1,6-anhydro-N-acetyl-beta-muramate + ATP + H2O = N-acetyl-D-muramate 6-phosphate + ADP + H(+) [RHEA:24952]
  Function: Catalyzes the specific phosphorylation of 1,6-anhydro-N-acetylmuramic acid (anhMurNAc) with the simultaneous cleavage of the 1,6-anhydro ring, generating MurNAc-6-P. Is required for the utilization of anhMurNAc either imported from the medium or derived from its own cell wall murein, and thus plays a role in cell wall recycling.
  Evidence for the pathway: by sequence model
Member: Anhydro-N-acetylmuramic acid kinase 2, gene anmK2 (Jann_3809), UniProt Q28KN6, EC 2.7.1.170
  1,6-anhydro-N-acetyl-beta-muramate + ATP + H2O = N-acetyl-D-muramate 6-phosphate + ADP + H(+) [RHEA:24952]
  Function: Catalyzes the specific phosphorylation of 1,6-anhydro-N-acetylmuramic acid (anhMurNAc) with the simultaneous cleavage of the 1,6-anhydro ring, generating MurNAc-6-P. Is required for the utilization of anhMurNAc either imported from the medium or derived from its own cell wall murein, and thus plays a role in cell wall recycling.
  Evidence for the pathway: by sequence model
Member: N-acetylmuramic acid 6-phosphate etherase, gene murQ (Jann_3803), UniProt Q28KP2, EC 4.2.1.126
  N-acetyl-D-muramate 6-phosphate + H2O = N-acetyl-D-glucosamine 6-phosphate + (R)-lactate [RHEA:26410]
  Function: Specifically catalyzes the cleavage of the D-lactyl ether substituent of MurNAc 6-phosphate, producing GlcNAc 6-phosphate and D-lactate. Together with AnmK, is also required for the utilization of anhydro-N-acetylmuramic acid (anhMurNAc) either imported from the medium or derived from its own cell wall murein, and thus plays a role in cell wall recycling.
  Evidence for the pathway: by sequence model
